Glycerolipid metabolism in Xylella fastidiosa
Subsystem of Oliveira2022 - GSM Model of the Xylella fastidiosa’s_iMS508 (BioModels MODEL2205020002), a genome-scale metabolic model of Xylella fastidiosa. It holds 8 reactions and 7 genes.

reaction | equation | compartment | EC | gene rule | PMID
R00851__perip: sn-Glycerol3-phosphate+Acyl-CoA=>1-Acyl-sn-glycerol3-phosphate+CoA | sn-Glycerol 3-phosphate + Acyl-CoA → CoA + 1-Acyl-sn-glycerol 3-phosphate | periplasmic | 2.3.1.15 | B9J09_RS09480 | -
R02240__perip: ATP+1,2-Diacyl-sn-glycerol=>ADP+Phosphatidate | ATP + 1,2-Diacyl-sn-glycerol → ADP + Phosphatidate | periplasmic | 2.7.1.107 | B9J09_RS03335 | -
R00847__cytop: ATP+Glycerol=>ADP+sn-Glycerol3-phosphate | ATP + Glycerol → ADP + sn-Glycerol 3-phosphate | cytoplasmic | 2.7.1.30 | B9J09_RS03620 | -
R00851__cytop: sn-Glycerol3-phosphate+Acyl-CoA=>1-Acyl-sn-glycerol3-phosphate+CoA | Acyl-CoA + sn-Glycerol 3-phosphate → CoA + 1-Acyl-sn-glycerol 3-phosphate | cytoplasmic | 2.3.1.15 | B9J09_RS09480 | -
R02241__cytop: 1-Acyl-sn-glycerol3-phosphate+Acyl-CoA=>Phosphatidate+CoA | Acyl-CoA + 1-Acyl-sn-glycerol 3-phosphate → Phosphatidate + CoA | cytoplasmic | 2.3.1.51 | B9J09_RS00870 | -
R01041__cytop: Glycerol+NADP+<=>D-Glyceraldehyde+NADPH+H+ | NADP+ + Glycerol ⇌ D-Glyceraldehyde + NADPH + H+ | cytoplasmic | 1.1.1.2, 1.1.1.72, 1.1.1.21, 1.1.1.372 | B9J09_RS09035 or B9J09_RS03115 | -
R00289__cytop: UTP+D-Glucose1-phosphate<=>Diphosphate+UDP-glucose | D-Glucose 1-phosphate + UTP ⇌ Diphosphate + UDP-glucose | cytoplasmic | 2.7.7.64, 2.7.7.9 | B9J09_RS02900 | -
R02240__cytop: ATP+1,2-Diacyl-sn-glycerol=>ADP+Phosphatidate | 1,2-Diacyl-sn-glycerol + ATP → Phosphatidate + ADP | cytoplasmic | 2.7.1.107 | B9J09_RS03335 | -